20 reactions in ModelSEED biochemistry, ordered through shared intermediates.

1. rxn00195 | L-threo-3-Methylaspartate carboxy-aminomethylmutase | L-threo-3-Methylaspartate <=> L-Glutamate | EC 5.4.99.1; dG'0 -1.4 +/- 0.0 kcal/mol (openTECR)
2. rxn00182 | L-glutamate:NAD+ oxidoreductase (deaminating) | H2O + NAD + L-Glutamate <=> NADH + NH3 + 2-Oxoglutarate + H+ | EC 1.4.1.2, 1.4.1.3, 1.4.1.4; dG'0 8.2 +/- 1.5 kcal/mol (openTECR)
3. rxn15022 | Isocitrate:NADP+ oxidoreductase (decarboxylating) | NADP + D-threo-Isocitric acid <=> NADPH + CO2 + 2-Oxoglutarate | EC 1.1.1.42
4. rxn00256 | acetyl-CoA:oxaloacetate C-acetyltransferase (thioester-hydrolysing) | CoA + H+ + Citrate <=> H2O + Acetyl-CoA + Oxaloacetate | EC 2.3.3.1, 2.3.3.16, 2.3.3.3, 4.1.3.7; dG'0 8.6 +/- 0.5 kcal/mol (openTECR)
5. rxn00331 | (3S)-3-carboxy-3-hydroxypropanoyl-CoA glyoxylate-lyase (acetyl-CoA-forming) | Malyl-CoA <=> Acetyl-CoA + Glyoxalate | EC 4.1.3.24; dG'0 3.5 +/- 0.0 kcal/mol (openTECR)
6. rxn25271 | RXN-8961.c | (2R,3S)-beta-methylmalyl-CoA <=> Glyoxalate + Propionyl-CoA
7. rxn01355 | Propanoyl-CoA:carbon-dioxide ligase (ADP-forming) | ATP + Propionyl-CoA + H2CO3 <=> ADP + Phosphate + H+ + D-methylmalonyl-CoA | EC 6.4.1.3; dG'0 1.0 +/- 2.8 kcal/mol (openTECR)
8. rxn01996 | Methylmalonyl-CoA epimerase | L-methylmalonyl-CoA <=> D-methylmalonyl-CoA | EC 5.1.99.1; dG'0 -0.0 +/- 0.0 kcal/mol (openTECR)
9. rxn00285 | Succinate:CoA ligase (ADP-forming) | ATP + CoA + Succinate <=> ADP + Phosphate + Succinyl-CoA | EC 6.2.1.5; dG'0 0.8 +/- 0.0 kcal/mol (openTECR)
10. rxn22497 | succinyl-CoA:mesaconate CoA-transferase | Succinyl-CoA + Mesaconate <=> Succinate + Mesaconyl-CoA
11. rxn25270 | RXN-8960.c | H2O + Mesaconyl-CoA <=> (2R,3S)-beta-methylmalyl-CoA | EC 4.2.1.148; dG'0 0.2 +/- 0.5 kcal/mol (eQuilibrator)
12. rxn00974 | citrate hydro-lyase (cis-aconitate-forming) | Citrate <=> H2O + cis-Aconitate | EC 4.2.1.3, 4.2.1.4; dG'0 1.8 +/- 0.1 kcal/mol (openTECR)
13. rxn15280 | isocitrate hydro-lyase (cis-aconitate-forming) | D-threo-Isocitric acid <=> H2O + cis-Aconitate | EC 4.2.1.3; dG'0 0.4 +/- 0.1 kcal/mol (openTECR)
14. rxn02625 | L-threo-3-Methylaspartate ammonia-lyase | L-threo-3-Methylaspartate <=> NH3 + Mesaconate | EC 4.3.1.2; dG'0 0.8 +/- 0.1 kcal/mol (openTECR)
15. rxn40362 | (S)-malyl-CoA hydrolase | H2O + Malyl-CoA => CoA + H+ + L-Malate | EC 3.1.2.30; dG'0 -5.8 +/- 2.0 kcal/mol (dGPredictor)
16. rxn00248 | (S)-malate:NAD+ oxidoreductase | NAD + L-Malate <=> NADH + Oxaloacetate + H+ | EC 1.1.1.299, 1.1.1.37; dG'0 5.6 +/- 1.1 kcal/mol (openTECR)
17. rxn41717 | unnamed reaction | Succinate + ETR-Quinones <=> Fumarate + ETR-Quinols
18. rxn00799 | (S)-malate hydro-lyase (fumarate-forming) | L-Malate <=> H2O + Fumarate | EC 4.2.1.2; dG'0 0.9 +/- 0.1 kcal/mol (openTECR)
19. rxn47473 | unnamed reaction | (nothing) => L-methylmalonyl-CoA
20. rxn00602 | (R)-Methylmalonyl-CoA CoA-carbonylmutase | L-methylmalonyl-CoA <=> Succinyl-CoA | EC 5.4.99.2; dG'0 -1.8 +/- 0.1 kcal/mol (openTECR)

Name of this MetaCyc pathway: methylaspartate cycle
Classes: Generation of Precursor Metabolite and Energy
Contains: L-glutamate degradation I; propanoyl CoA degradation I